Curated chemical-gene interactions, Comparative Toxicogenomics Database
Organism: Rattus norvegicus

Interactions in context:
- the compound inhibits the reaction [dinitrophenyl-human serum albumin conjugate results in increased expression of PTGS2 mRNA] (PMID 26376734)
- the compound inhibits the reaction [dinitrophenyl-human serum albumin conjugate results in increased expression of and results in increased secretion of TNF protein] (PMID 26376734)
- the compound inhibits the reaction [dinitrophenyl-human serum albumin conjugate results in increased expression of TNF mRNA] (PMID 26376734)

Effects on cell and tissue processes:
- the compound inhibits the reaction [dinitrophenyl-human serum albumin conjugate results in increased positive regulation of histamine secretion by mast cell], in Mast Cells, Cell Line (PMID 26376734)
- the compound inhibits the reaction [dinitrophenyl-human serum albumin conjugate results in increased positive regulation of prostaglandin secretion], in Mast Cells, Cell Line (PMID 26376734)
- the compound inhibits the reaction [[dinitrophenyl-human serum albumin conjugate results in increased positive regulation of prostaglandin secretion] which results in increased secretion of Dinoprostone], in Mast Cells, Cell Line (PMID 26376734)

Compound: licarin A (MeSH C432503)
